Regulon: Rv0067c regulon
Organism: Mycobacterium tuberculosis H37Rv
Source: CoryneRegNet 7
Regulator gene: transcriptional regulator

Activated targets (1):
- Rv0067c, transcriptional regulator: experimental (Minch et al. 2015), PMID 25581030

Repressed targets (1):
- Rv0068, oxidoreductase: experimental (Minch et al. 2015), PMID 25581030
